# Kenny-Caffey syndrome
KEGG disease H00619
Category: Congenital malformation

Kenny-Caffey syndrome (KCS) is a rare hereditary bone dysplasia characterized by osteosclerosis with medullary stenosis of long bones with hypocalcemia and ocular abnormalities. Recurrent bacterial infections are common in patients with KCS. KCS is mostly inherited as an autosomal dominant trait. Recently, mutations in the FAM111A gene has been identified. Autosomal recessive cases have mutations in TBCE gene that encodes chaperone proteins of tubulins.

[Genes]
  TBCE (tubulin folding cofactor E)
  FAM111A (FAM111 trypsin like peptidase A)

[Classification]
  Human diseases in ICD-11 classification > 20 Developmental anomalies > Multiple developmental anomalies or syndromes > LD24  Syndromes with skeletal anomalies as a major feature

[Cross-references]
  ICD-11: LD24.D
  MeSH: C537020 C537021
  OMIM: 244460 127000

[References]
  Diaz GA et al. The autosomal recessive Kenny-Caffey syndrome locus maps to chromosome 1q42-q43. Genomics 54:13-8 (1998) PMID:9806825
  Parvari R et al. Mutation of TBCE causes hypoparathyroidism-retardation-dysmorphism and autosomal recessive Kenny-Caffey syndrome. Nat Genet 32:448-52 (2002) doi:10.1038/ng1012
  Unger S et al. FAM111A mutations result in hypoparathyroidism and impaired skeletal development. Am J Hum Genet 92:990-5 (2013) doi:10.1016/j.ajhg.2013.04.020
